Organism: Actinobacillus pleuropneumoniae serotype 5b (strain L20)

Sub-pathway: L-histidine from 5-phospho-alpha-D-ribose 1-diphosphate
Step 1 of 9: ATP phosphoribosyltransferase, gene hisG (APL_2019), UniProt A3N3V7, EC 2.4.2.17
  1-(5-phospho-beta-D-ribosyl)-ATP + diphosphate = 5-phospho-alpha-D-ribose 1-diphosphate + ATP [RHEA:18473]
  Cofactors: Mg(2+)
  Regulation: Feedback inhibited by histidine.
  Location: Cytoplasm
  Function: Catalyzes the condensation of ATP and 5-phosphoribose 1-diphosphate to form N'-(5'-phosphoribosyl)-ATP (PR-ATP). Has a crucial role in the pathway because the rate of histidine biosynthesis seems to be controlled primarily by regulation of HisG enzymatic activity.
  Evidence for the pathway: by sequence model
Step 4 of 9: 1-(5-phosphoribosyl)-5-[(5-phosphoribosylamino)methylideneamino] imidazole-4-carboxamide isomerase, gene hisA (APL_2026), UniProt A3N3W4, EC 5.3.1.16
  1-(5-phospho-beta-D-ribosyl)-5-[(5-phospho-beta-D-ribosylamino)methylideneamino]imidazole-4-carboxamide = 5-[(5-phospho-1-deoxy-D-ribulos-1-ylimino)methylamino]-1-(5-phospho-beta-D-ribosyl)imidazole-4-carboxamide [RHEA:15469]
  Location: Cytoplasm
  Evidence for the pathway: by sequence model
Step 6 of 9: Histidine biosynthesis bifunctional protein HisB, gene hisB (APL_2023), UniProt A3N3W1, EC 3.1.3.15, 4.2.1.19
  D-erythro-1-(imidazol-4-yl)glycerol 3-phosphate = 3-(imidazol-4-yl)-2-oxopropyl phosphate + H2O [RHEA:11040]
  L-histidinol phosphate + H2O = L-histidinol + phosphate [RHEA:14465]
  Cofactors: Mg(2+), Zn(2+)
  Location: Cytoplasm
  Evidence for the pathway: by sequence model
Step 8 of 9: Histidine biosynthesis bifunctional protein HisB, gene hisB (APL_2023), UniProt A3N3W1, EC 3.1.3.15, 4.2.1.19
  D-erythro-1-(imidazol-4-yl)glycerol 3-phosphate = 3-(imidazol-4-yl)-2-oxopropyl phosphate + H2O [RHEA:11040]
  L-histidinol phosphate + H2O = L-histidinol + phosphate [RHEA:14465]
  Cofactors: Mg(2+), Zn(2+)
  Location: Cytoplasm
  Evidence for the pathway: by sequence model

Pathway: L-histidine biosynthesis (amino-acid biosynthesis) in Actinobacillus pleuropneumoniae serotype 5b (strain L20).
